Inositol oxygenase (gene MIOX, UniProt A7MBE4, BMDBP00426)

Organism: Bos taurus
Type: enzyme
EC: 1.13.99.1
General function: Involved in inositol oxygenase activity

Associated metabolites:
D-Glucuronic acid; Myoinositol; Iron

Pathways:
D-glucuronate from myo-inositol: step 1/1; Inositol Metabolism (SMP0087242); Myo-inositol degradation into D-glucuronate; Polyol metabolism